1,25-dihydroxy-19-norvitamin D3
Rattus norvegicus, Comparative Toxicogenomics Database, MeSH C083610

1,25-dihydroxy-19-norvitamin D3 analog affects the activity of promoter:
- Cyp24a1 (PMID 10828308)
